MNXR105140: Uroporphyrinogen decarboxylase (uroporphyrinogen III)

Reaction: 4 CO2 + coproporphyrinogen III = 4 H(+) + uroporphyrinogen III
Mass and charge balanced.
Compounds:
- CO2 (MNXM13; chebi:16526), CO2, charge 0, SMILES O=C=O
- coproporphyrinogen III (MNXM735625; chebi:57309), C36H40N4O8, charge -4, SMILES CC1=C2CC3=C(C)C(CCC(=O)[O-])=C(CC4=C(CCC(=O)[O-])C(C)=C(CC5=C(CCC(=O)[O-])C(C)=C(CC(=C1CCC(=O)[O-])N2)N5)N4)N3
- H(+) (MNXM1; mnx:PROTON), H, charge 1, SMILES [H+]
- uroporphyrinogen III (MNXM414; chebi:57308), C40H36N4O16, charge -8, SMILES O=C([O-])CCC1=C2CC3=C(CCC(=O)[O-])C(CC(=O)[O-])=C(CC4=C(CC(=O)[O-])C(CCC(=O)[O-])=C(CC5=C(CC(=O)[O-])C(CCC(=O)[O-])=C(CC(=C1CC(=O)[O-])N2)N5)N4)N3
EC numbers: 4.1.1.37 (uroporphyrinogen decarboxylase)

The same reaction in each source database:
- BiGG UPPDC1 (Uroporphyrinogen decarboxylase (uroporphyrinogen III)): 4 CO2 CO2 + Coproporphyrinogen III = 4 H+ + Uroporphyrinogen III
- BiGG UPPDC1_1 (Uroporphyrinogen decarboxylase (uroporphyrinogen III)): 4 CO2 CO2 + Coproporphyrinogen III = 4 H+ + Uroporphyrinogen III
- KEGG R03197 (uroporphyrinogen-III carboxy-lyase): Uroporphyrinogen III <=> Coproporphyrinogen III + 4 CO2
- MetaCyc UROGENDECARBOX-RXN: uroporphyrinogen-III + 4 H+ => coproporphyrinogen III + 4 CO2
- Rhea 19865: uroporphyrinogen III + 4 H(+) = coproporphyrinogen III + 4 CO2
- ModelSEED rxn02288 (Uroporphyrinogen-III carboxy-lyase; R03197; porphyrinogen carboxy-lyase; porphyrinogen decarboxylase; uroporphyrinogen III decarboxylase; uroporphyrinogen decarboxylase; uroporphyrinogen decarboxylase (uroporphyrinogen III); uroporphyrinogen-III carboxy-lyase; uroporphyrinogen-III carboxy-lyase (coproporphyrinogen-III-forming); uroporphyrinogendecarboxylase-uroporphyrinogenIII): 4 H+ + UroporphyrinogenIII = 4 CO2 + CoproporphyrinogenIII
- ModelSEED rxn27432 (uroporphyrinogen III decarboxylase; UROGENDECARBOX-RXN.d; Uroporphyrinogen-III carboxy-lyase; porphyrinogen carboxy-lyase; porphyrinogen decarboxylase; uroporphyrinogen decarboxylase; uroporphyrinogen decarboxylase (uroporphyrinogen III); uroporphyrinogen-III carboxy-lyase; uroporphyrinogen-III carboxy-lyase (coproporphyrinogen-III-forming); uroporphyrinogendecarboxylase-uroporphyrinogenIII): 4 H+ + UroporphyrinogenIII = 4 CO2 + CoproporphyrinogenIII
- VMH UPPDC1: 4 h + Uroporphyrinogen III => 4 Carbon dioxide + Coproporphyrinogen III
